Imam2011_RhodobacterSphaeroides_MetabolicNetwork (BioModels MODEL1106220000): Glyoxylate and dicarboxylate metabolism
Organism: Cereibacter sphaeroides
9 reactions and 16 genes.

1. isocitrate/isopropylmalate dehydrogenase / tartrate dehydrogenase
   meso-Tartaricacid + NAD ⇌ 2-Hydroxy-3-oxosuccinate + NADH + H  (cytosol)
   Genes: RSP_3389 or RSP_3388 or RSP_4031

2. isocitrate/isopropylmalate dehydrogenase / tartrate dehydrogenase
   (R,R)-Tartaricacid + NAD ⇌ 2-Hydroxy-3-oxosuccinate + NADH + H  (cytosol)
   Genes: RSP_3389 or RSP_3388 or RSP_4031

3. isocitrate/isopropylmalate dehydrogenase / tartrate dehydrogenase
   (R)-Malate + NAD → Pyruvate + CO2 + NADH  (cytosol)
   Genes: RSP_3389 or RSP_3388

4. glycolate oxidase
   Glycolate + Oxygen → Glyoxylate + H2O2  (cytosol)
   Genes: RSP_1018 and RSP_1019 and RSP_1020

5. 2-hydroxyacid dehydrogenase
   Glycolate + NADP ⇌ Glyoxylate + NADPH + H  (cytosol)
   Genes: RSP_3442

6. putative hydroxypyruvate reductase/glycerate kinase
   D-Glycerate + NAD ⇌ Hydroxypyruvate + NADH + H  (cytosol)
   Genes: RSP_3071 or RSP_3442

7. fumarase
   (R,R)-Tartaricacid → Oxaloacetate + H2O  (cytosol)
   Genes: RSP_3146 and RSP_3145

8. formate dehydrogenase
   Formate + NAD → CO2 + NADH  (cytosol)
   Genes: (RSP_1078 and RSP_1079 and RSP_1080 and RSP_1082) or (RSP_1078 and RSP_1079 and RSP_1082 and RSP_1821)

9. bifunctional 5,10-methylene-tetrahydrofolate dehydrogenase/5,10-methylene-tetrahydrofolate cyclohydrolase
   5,10-Methylenetetrahydrofolate + NADP ⇌ 5,10-Methenyltetrahydrofolate + NADPH  (cytosol)
   Genes: RSP_0661

Genes: RSP_3389, RSP_3388, RSP_4031, RSP_1018, RSP_1019, RSP_1020, RSP_3071, RSP_3442, RSP_3146, RSP_3145, RSP_1078, RSP_1079, RSP_1080, RSP_1082, RSP_1821, RSP_0661